Category: Type 1
Organism: Homo sapiens
Source: UniProt family, subfamily

Members (8):
1. ASS1, DARS2, EPOR, GHR, MPL, PRLR, RTCA, TALDO1